GOT2: innate immunity interactions
Curated in InnateDB. Organism: Homo sapiens.

CDK2 physically associates with GOT2 (physical association). coimmunoprecipitation, embryonic stem cell line, PMID 21319273